C1z-C5a:O2x-*:C1x+C6a+O2a-C1b+C6a+O5a; O2a-O5a:C1y-*:C1z-C5a; O2x-O1a:C1z-*:C1y-C1c
KEGG reaction class RC03567 (atom-type changes at the reaction centre, the different atoms and the matched atoms)

[Substrate-product pairs]
  3-Deoxy-D-manno-octulosonate / 1-PEtN-KDO2-lipid A

[Reactions]
  1-PEtN-KDO2-lipid A + H2O <=> 1-PEtN-KDO-lipid A + 3-Deoxy-D-manno-octulosonate (R12219)

[Pathways]
  Lipopolysaccharide biosynthesis (rn00540)
  Metabolic pathways (rn01100)

[Orthologs]
  3-deoxy-D-manno-octulosonic acid-hydrolase [EC:3.2.1.144] (K23082)
  3-deoxy-D-manno-octulosonic acid-hydrolase (K23083)
